Pathway figure: Mechanism of hepatocarcinogenesis promotion via HBV-induced ROS accumulation
Paper: HBV-induced ROS accumulation promotes hepatocarcinogenesis through Snail-mediated epigenetic silencing of SOCS3. K Yuan, et al. Cell Death Differ. 2016 Apr;23(4):616-627. PMC4986634, Figure 7
Automatic matches of the figure's words to Homo sapiens gene names (unchecked): SOCS3, STAT3, CCND1

Caption: A mechanism of hepatocarcinogenesis promotion via HBV-induced ROS accumulation. HBV replication induces intracellular ROS levels. Elevated ROS production then increases IL-6 production. IL-6 overexpression activates STAT3 via autocrine signaling, which causes increased expressions of a series of oncogenes, such as Bcl-2, Bcl-xl, Cyclin D1 and VEGF. Commonly, IL-6/STAT3 pathway is negatively regulated by SOCS3, a target gene of STAT3, through a negative feedback loop. However, HBV-induced ROS overproduction can increase the expression of Snail, which silences SOCS3 expression via hypermethylation of SOCS3 promoter and leads to constitutive activation of STAT3, finally contributing to hepatocarcinogenesis of HBV-associated HCC
